Complex: BRCA1-BARD1-POLR2A complex
Species: Homo sapiens
Database: CORUM
Description: BRCA1 and BARD1 heterodimer ubiquitinates a hyperphosphorylated form of POLR2A.
Functions: nucleus; regulation of DNA-templated transcription; protein ubiquitination; regulation of RNA biosynthetic process
Disease: BRCA1 is involved in breast cancer.
Purification: coimmunoprecipitation
Reference: PMID 15886201

Subunits (3):
- BARD1 (BRCA1 associated RING domain 1): BRCA1-associated RING domain protein 1
- BRCA1 (BRCA1 DNA repair associated): Breast cancer type 1 susceptibility protein
- POLR2A (RNA polymerase II subunit A): DNA-directed RNA polymerase II subunit RPB1
